2-cyanoethylene oxide
Bos taurus, Comparative Toxicogenomics Database, MeSH C033154

Effects on cell and tissue processes:
- 2-cyanoethylene oxide results in increased DNA modification, in Cell-Free System (PMID 32529823)
- [2-cyanoethylene oxide results in increased DNA modification] which results in increased abundance of 7-N-(2-oxoethyl)guanine, in Cell-Free System (PMID 32529823)
